Data on one enzyme class from the literature (BRENDA)
Reaction: ATP + hygromycin B = ADP + 4-O-phosphohygromycin B

Natural substrates and products:
- no phosphorylation of neomycin, kanamycin A and B, streptomycin, dideoxykanamycin B, tobramycin, gentamicin, G418, sisomicin, netilmicin, amikacin, apramycin, ribostamycin, butirosin, lividomycin, and paromomycin by this enzyme; Escherichia coli [Rao 1983]
- ATP + hygromycin B -> ADP + 7''-O-phosphohygromycin B; Escherichia coli [Dev 2003, Zhuo 2005]
- ATP + hygromycin B => ADP + 4-O-phosphohygromycin B (phosphorylated product procures hygromcin B resistance); Escherichia coli [Rao 1983]
- hygromycin B + ATP -> 4-O-phosphohygromycin B + ADP; Escherichia coli [Nakamura 2008]
- hygromycin B + ATP -> 4-O-phosphohygromycin B + ADP (Growth of Colletotrichum falcatum is completely inhibited at 50 microg/ml, whereas in Colletotrichum acutatum, a concentration of 300 microg/ml is most effective in inhibiting mycelial growth); Escherichia coli [Maruthachalam 2008]
- hygromycin B + ATP <=> 7''-O-phosphohygromycin B + ADP (resulting in a loss of cell-kill antibiotic activity of hygromycin B); Escherichia coli [LIno 2007]

Substrates and products:
- the analogs of destomycin A and B, A23444 (N-demethyl hygromycin B) and SS-56C (N-demethyl-2-hydroxy hygromycin B) with modifications in the cyclitol ring moiety, are phosphoryted by the enzyme; Escherichia coli [Rao 1983]
- ATP + destomycin A -> ADP + 4-O-phosphodestomycin A (1-N-methyl isomer of hygromycin B); Escherichia coli [Rao 1983]
- ATP + destomycin B -> ADP + 4-O-phosphodestomycin B (1-N-methyl-4',4"-epi hygromycin B); Escherichia coli [Rao 1983]
- ATP + hygromycin B -> ADP + 7''-O-phosphohygromycin B; Streptomyces hygroscopicus, Escherichia coli [Zalacain 1987, LIno 2007]
- ATP + hygromycin B2 -> ADP + 4-O-phosphohygromycin B2 (pseudodisaccharide of D-talose and hyosamine); Escherichia coli [Rao 1983]

Cofactors:
- ATP; Escherichia coli [Dev 2003, Zhuo 2005, LIno 2007, Rao 1983, Nakamura 2008]

Metals and ions:
- KCl (at 20 mM); Escherichia coli [Zhuo 2005]
- Mg2+; Streptomyces hygroscopicus [Zalacain 1987]
- Mg2+ (at 10 mM MgCl2); Escherichia coli [Zhuo 2005]
- Mg2+ (included in assay medium); Escherichia coli [Rao 1983, Nakamura 2008]
- NH4+ (included in assay medium); Escherichia coli [Rao 1983]

KM:
- 0.9 mM for hygromycin B (HPH); Escherichia coli [Nakamura 2008]
- 2-3 mM for ATP (HPH and HPH5); Escherichia coli [Nakamura 2008]
- 2.9 mM for hygromycin B (HPH5); Escherichia coli [Nakamura 2008]

kcat:
- 5 s-1 for hygromycin B (HPH); Escherichia coli [Nakamura 2008]
- 5.7 s-1 for ATP (HPH); Escherichia coli [Nakamura 2008]
- 6.4 s-1 for ATP (thermostabilized mutant HPH5); Escherichia coli [Nakamura 2008]
- 9.1 s-1 for hygromycin B (thermostabilized mutant HPH5); Escherichia coli [Nakamura 2008]

Specific activity:
- 107471 counts/minute/25 microl sample extract, hygromycin as substrate; Escherichia coli [Rao 1983]
- 14328 counts/minute/25 microl sample extract, A23444 as substrate; Escherichia coli [Rao 1983]
- 15508 counts/minute/25 microl sample extract, SS-56C as substrate; Escherichia coli [Rao 1983]
- 24483 counts/minute/25 microl sample extract, destomycin A as substrate; Escherichia coli [Rao 1983]
- 35387 counts/minute/25 microl sample extract, strain BE1065 containing plasmid pKC222; Escherichia coli [Rao 1983]
- 50051 counts/minute/25 microl sample extract, strain BE1098 containing plasmid pKC241; Escherichia coli [Rao 1983]
- 5986 counts/minute/25 microl sample extract, hygromycin b2 as substrate; Escherichia coli [Rao 1983]
- 8428 counts/minute/25 microl sample extract, destomycin B as substrate; Escherichia coli [Rao 1983]
- No activity is found in the plasmid-free DH1 strain.; Escherichia coli [Rao 1983]
- hygromycin B is an aminocyclitol antibiotic with broad-spectrum activity against both procaryotic and eucaryotic cells; Escherichia coli [Rao 1983]
- 17 µmol/min/mg (HPH, ph 7.5 at 30°C); Escherichia coli [Nakamura 2008]
- 21 µmol/min/mg (HPH5, ph 7.5 at 30°C); Escherichia coli [Nakamura 2008]
- 35.2 µmol/min/mg (HPH5, ph 7.5 at 55°C); Escherichia coli [Nakamura 2008]
- 36.3 µmol/min/mg (HPH, ph 7.5 at 50°C); Escherichia coli [Nakamura 2008]
- 8 µmol/min/mg (purified refolded recombinant enzyme expressed in Escherichia coli); Escherichia coli [Zhuo 2005]

Source tissue:
- Immature thalli of Marchantia developing from spores are used for Agrobacterium tumefaciens infection; Escherichia coli [Ishizaki 2008]
- Seeds cultivar DCS-9 (Jyoti) of Ricinus communis L. are used for gun-mediated gene transfer. The cultivars 48-1 and VP-1 are also used for particle bombardement.; Escherichia coli [Sailaja 2008]
- hph gene descending from the plasmid pJR225 is detected in food (rice noodles); Escherichia coli [Akiyama 2007]
- cell culture; Escherichia coli [Ishizaki 2008]
- cell culture (Agrobacterium tumefaciens strain LBA4404 harbors the binary vector plasmid pIG121Hm containing hpt gene from Escherichia coli); Escherichia coli [Terakawa 2008]
- cell culture (bacterial strain SK1044); Escherichia coli [Maruthachalam 2008]
- cell culture (strain B834); Escherichia coli [LIno 2007]
- cell culture (strain BL21); Escherichia coli [LIno 2007]
- cell culture (strain BL23 (DE3)); Escherichia coli [Nakamura 2008]
- cell culture (strain EHA 101 is used for transformation); Escherichia coli [Arockiasamy 2007]
- cell culture (strain T23); Trichoderma atroviride [Tang 2009]
- cell culture (strains W677, BE783, BE827, DH1, BE1065, BE1092, and BE1098 are used); Escherichia coli [Rao 1983]

Variants:
- construction of a hygromycin-sensitive Neurospora crassa mutant heterokaryon strain by crossing of a wild-type strain and a stable hygromycin transformant, the enzyme can be reversibly inactivated, overview; Escherichia coli [Dev 2003]
- construction of transgenic Oryza sativa plants expressing the enzyme in leaves, roots, and seeds; Escherichia coli [Zhuo 2005]
- mutant enzyme containing all mutations shows an increased thermostability of approximately 16°C K in vivo compared with the wild-type protein; Escherichia coli [LIno 2007]
- A118V (mutant HPH5 with increased thermostability); Escherichia coli [Nakamura 2008]
- A118V (mutant enzyme Hph5); Escherichia coli [LIno 2007]
- A118V site-directed mutagenesis, the mutation is involved in conferring thermostability at 55°C to the mutant enzyme; Escherichia coli [Nakamura 2005]
- D20G (mutant HPH5 with increased thermostability); Escherichia coli [Nakamura 2008]
- D20G (mutant enzyme Hph5); Escherichia coli [LIno 2007]
- D20G site-directed mutagenesis, the mutation is involved in conferring thermostability at 55°C to the mutant enzyme; Escherichia coli [Nakamura 2005]
- D20G/A118V/S225P/Q226L/T246A site-directed mutagenesis, mutant gene hpt5, mutant enzyme is stable at up to 67°C in contrary to the wild-type enzyme; Escherichia coli [Nakamura 2005]
- Q226L (mutant HPH5 with increased thermostability); Escherichia coli [Nakamura 2008]
- Q226L (mutant enzyme Hph5); Escherichia coli [LIno 2007]
- Q226L site-directed mutagenesis, the mutation is involved in conferring thermostability at 55°C to the mutant enzyme; Escherichia coli [Nakamura 2005]
- S225P (mutant HPH5 with increased thermostability); Escherichia coli [Nakamura 2008]
- S225P (mutant enzyme Hph5); Escherichia coli [LIno 2007]
- S225P site-directed mutagenesis, the mutation is involved in conferring thermostability at 55°C to the mutant enzyme; Escherichia coli [Nakamura 2005]
- S52T site-directed mutagenesis, the mutation does not confer thermostability at 55°C to the mutant enzyme; Escherichia coli [Nakamura 2005]
- T246A (mutant HPH5 with increased thermostability); Escherichia coli [Nakamura 2008]
- T246A (mutant enzyme Hph5); Escherichia coli [LIno 2007]
- T246A site-directed mutagenesis, the mutation is involved in conferring thermostability at 55°C to the mutant enzyme; Escherichia coli [Nakamura 2005]
- W238C site-directed mutagenesis, the mutation does not confer thermostability at 55°C to the mutant enzyme; Escherichia coli [Nakamura 2005]

Subunits:
- x * 38000, recombinant enzyme from transgenic rice plants, SDS-PAGE; Escherichia coli [Zhuo 2005]

Molecular weight:
- 38000 Da (x * 38000, recombinant enzyme from transgenic rice plants, SDS-PAGE); Escherichia coli [Zhuo 2005]
- 38800 Da (SDS-PAGE, Hph5 protein (341 residues and 6His)); Escherichia coli [LIno 2007]
- 39030 Da (for HPH5, calculated by amino acid sequence and determined by SDS-PAGE); Escherichia coli [Nakamura 2008]
- 39100 Da (for HPH, calculated by amino acid sequence and determined by SDS-PAGE); Escherichia coli [Nakamura 2008]
- 42000 Da (non-dentauring PAGE); Streptomyces hygroscopicus [Zalacain 1987]

pH optimum:
- 7.5 (assay at); Escherichia coli [Nakamura 2008]
- 7.8 (assay at); Escherichia coli [Zhuo 2005]
- 8 (assay at); Escherichia coli [Rao 1983]

Temperature optimum:
- 25 °C (assay at); Escherichia coli [Zhuo 2005]
- 50 °C (optimum temperature for HPH enzyme activity); Escherichia coli [Nakamura 2008]
- 55 °C (optimum temperature HPH5 enzyme activity); Escherichia coli [Nakamura 2008]

pH stability:
- 5.1-5.4 (Hph5 crystals growing to dimensions of 0.2x0.2x0.2 mm using the conditions 0.1 M sodium acetate, 0.1 M NaCl, 12-20% 2-methylpentane-2,4-diol); Escherichia coli [LIno 2007]

Thermal stability:
- 36 °C (HPH, thermal stability of enzyme activity); Escherichia coli [Nakamura 2008]
- 53 °C (HPH5, thermal stability of enzyme activity); Escherichia coli [Nakamura 2008]

Stability:
- protein denaturation of HPH at 37.2°C and denaturation of HPH5 at 58.8°C; Escherichia coli [Nakamura 2008]

Crystal structure:
- hanging-drop vapour-diffusion method method. The crystals provide diffraction data to a resolution of 2.1 A and belong to space group P3(2)21, with unit-cell parameters a = b = 71.0 A, c = 125.0 A. Crystals of complexes of Hph with hygromycin B and AMP-PNP or ADP shows the same crystal form as that of the apoprotein; Escherichia coli [LIno 2007]
- using a thermostable mutant and the hanging-drop vapour-diffusion method at 20°C. Thermostable proteins crystallize with less difficulty than wild-type proteins; Escherichia coli [LIno 2007]

Cloning:
- Agrobacterium tumefaciens strain EHA101 containing the plasmid pIG121-Hm which harbored intron-containing beta-glucuronidase gene under the control of a 35S cauliflower mosaic virus promoter, hygromycin phosphotransferase gene, and neomycin phosphotransfease gene as reporter genes is used for transformation.; Escherichia coli [Ogaki 2008]
- by Agrobacterium-mediated transformation. Spores of Marchantia polymorpha are germinated and grown into immature thalli. The 7-day-old immature thalli are co-cultivated with Agrobacterium and transferred directly to selective M51C agar medium after washing. Incubation of immature thalli with Agrobacterium harboring the binary plasmid pIG121Hm lead to the formation of hygromycin-resistant plantlets, whereas Agrobacterium carrying no binary plasmid did not. Hygromycin-resistant thalli with rhizoids became distinct 10 days after transfer to the selection agar medium, whereas hygromycin-sensitive plantlets developed into chlorotic cell clumps. To avoid chimerism of hygromycin-resistant thalli, isogenic lines are obtained from gemmae which arise asexually from single initial cells in cupules, and used for further analysis.; Escherichia coli [Ishizaki 2008]
- Co-transformation of Oryza sativa L. var. Pusa Basmati1 was done using an Agrobacterium tumefaciens strain harbouring a single-copy cointegrate vector and a multi-copy binary vector in the same cell. The T-DNA of the cointegrate plasmid pGV2260::pSSJ1 carried the hygromycin phosphotransferase and beta-glucuronidase genes. The binary vector pCam-chi11, without a plant selectable marker gene, harboured the rice chitinase gene under maize ubiquitin promoter.; Escherichia coli [Sripriya 2008]
- DNA sequence determination and analysis, overexpression of His-tagged enzyme in strain DH5alpha in inclusion bodies; Escherichia coli [Yang 2003]
- Embryogenic culture of Alfalfa plant is transformed using Agrobacterium tumefaciens containing the super binary plasmid pToK233 that encodes for the neomycin phosphotransferase II, hygromycin phosphotransferase and glucuronidase genes in order to design an antibiotic resistant line.; Escherichia coli [Platisa 2008]
- expression in Escherichia coli; Escherichia coli [LIno 2007]
- Expression of hph5 gene in Escherichia coli (strain BL21) and expression of selenomethionine-substituted enzyme in the methionine-auxotroph Escherichia coli strain B834 (DE3); Escherichia coli [LIno 2007]
- gene hph, subcloning in strain DH5alpha, expression in Neurospora crassa 74-OR23-IVA and al-1,mcm; Escherichia coli [Dev 2003]
- gene hph, subcloning in strain JM109, expression of wild-type and mutant enzymes in Thermus thermophilus strain HB27, establishment of the host-vector system using the hpt gene as a selective marker; Escherichia coli [Nakamura 2005]
- hph5 gene is introduced into Thermus thermophilus on a plasmid of eight copies. HPH and HPH5 are PCR amplified and Escherichia coli strain BL21 (DE3) is transformed with the plasmids and cultivated.; Escherichia coli [Nakamura 2008]
- hyg-gene introduced into different sites of both the Escherichia coli plasmid pBR322 and the Escherichia coli-Saccharomyces cerevisiae shuttle vector YRp7. When this gene is inserted into the BamHI site of pBR322 and then cloned in Escherichia coli phosphorylating activity is not detected. When the hyg gene is inserted into either the unique PstI site of the pBR322 or into each of the two PstI sites of YRp7, phosphotransferase activity is observed; Streptomyces hygroscopicus [Zalacain 1987]
- hygromycin B resistance gene is cloned in pBR322, recombinant plasmids pKC241 pKC222 carrying the resistance; Escherichia coli [Rao 1983]
- in Colletotrichum falcatum and Colletotrichum acutatum. Agrobacterium tumefaciens-mediated transformation (ATMT) is used by using the vector pBHt2 that contains a t-DNA harboring the hygromycin B resistance gen (hygromycin phosphotransferase, hph) in the backbone of pCAMBIA1300.; Escherichia coli [Maruthachalam 2008]
- Linearized DNA of plasmid pV2 bearing the hygromycin B phosphotransferase (hph) gene is inserted into chromosomes of wild strain T23 resulting in improved capability of degrading organophosphate pesticide dichlorvos. Transformation is confirmed by PCR and Southern blot analysis. 76% of transformants show improved dichlorvos degradation ability as compared to the parent strain T23; Trichoderma atroviride [Tang 2009]
- Physical parameters for transient transformation are optimized using the UidA gene encoding beta-glucuronidase as the reporter gene and with hygromycin-phosphotransferase (hptII) gene as selectable marker; Escherichia coli [Sailaja 2008]
- Producing many transgenic cyclamen plants. Agrobacterium tumefaciens strain LBA4404 harbors the binary vector plasmid pIG121Hm, which contains selectable marker genes for hygromycin phosphotransferase and neomycin phosphotransferase is used for transformation.; Escherichia coli [Terakawa 2008]
- Reproducible procedure for transformation of shoot apices and regeneration of transgenic plants for two indica rice cultivars. Shoot apex explants are transformed by cocultivation with Agrobacterium tumefaciens strain EHA 101 harbouring the binary plasmid pRIT1. Vector contains an improved hygromycin phosphotransferase gene for hygromycin resistance driven by actin 1 promoter and the reporter gene beta-glucuronidase intron controlled by CaMV 35S promoter.; Escherichia coli [Arockiasamy 2007]
- subcloning in strain DH5alpha, overexpression of non-tagged enzyme in strain BL21(DE3) in inclusion bodies, method optimization, expression in transgenic rice plants; Escherichia coli [Zhuo 2005]
- The hpt coding region is obtained by a XhoI digestion of the vector pCAMBIA1380 and is cloned into the SalI-cut pBluescript KSII. The EcoRV-XhoI fragment of the hpt coding sequence is ligated with the SmaI-XhoI fragment of pHAG to obtain the intermediate plasmid pHyII, so that the hpt coding region is flanked by the 2.3 kb ASA2 promoter at the 5'end and the Arabidopsis actin2 terminator at the 3'end. Finally, the SacI-SacII fragment of pHyII is ligated into the SacI-SacII-cut pBluescript KSII to complete the transformation vector pXZIII-8.; Escherichia coli [Zernova 2008]

Purification:
- from cell culture by centrifugation and sonication, supernatant is loaded onto a column of chelating sepharose fast flow and then proteins are subjected to gel filtration; Escherichia coli [Nakamura 2008]
- Harvested cells are suspended in buffer with DNase I and phenylmethylsulfonyl fluoride. The cells are lysed by sonication. Cell debris is separated by centrifugation and the soluble fraction is applied onto an Ni2+-affinity column equilibrated with buffer. The protein is eluted with a linear gradient of imidazole using a fast protein liquid-chromatography system. The eluted protein is dialyzed and applied onto a column of Q-Sepharose FF. The Hph5 protein is eluted with a linear gradient of 0-500 mM NaCl. The purified Hph5 is concentrated to 20-30 mg/ml for crystallization and stored at 20°C. Protein purification is monitored by SDS-PAGE. The selenomethionine-substituted Hph5 is purified using an Ni2+-affinity column and a Q-Sepharose FF column; this process is identical to that uses to purify the native Hph5 and is performed using buffers containing 20 mM mercaptoethanol.; Escherichia coli [LIno 2007]
- recombinant enzyme; Escherichia coli [LIno 2007]
- recombinant His-tagged enzyme denatured by 8 M urea, by nickel affinity chromatography to over 95% purity showing high immunoactivity; Escherichia coli [Yang 2003]
- soluble renatured recombinant enzyme by anion exchange chromatography to over 95% purity; Escherichia coli [Zhuo 2005]

Renaturation:
- recombinant enzyme from inclusion bodies after overexpression in Escherichia coli, solubilization by 0.3% sarcosine, renaturation by dilution and dialysis, method optimization; Escherichia coli [Zhuo 2005]

Application:
- biotechnology (mediates hygromycin resistance); Escherichia coli [Ogaki 2008]
- biotechnology (resistance against hyromycin B mediated by transformation of the hph gene); Escherichia coli [Maruthachalam 2008, Ishizaki 2008, Sripriya 2008, Zernova 2008]
- biotechnology (the enzyme can be used as selective marker gene product in production of transgenic plants); Escherichia coli [Yang 2003]
- biotechnology (the enzyme is widely used as selective marker gene product in production of engineered crops, e.g. rice); Escherichia coli [Zhuo 2005]
- biotechnology (used as selectable marker gene); Escherichia coli [Sailaja 2008]
- molecular biology (Used as marker gene mediating hygromycin resistance.); Escherichia coli [Rao 1983]
- molecular biology (Used as marker gene. Mediates hygromycin resistance.); Escherichia coli [Ishizaki 2008]
- molecular biology (as selective marker gene); Escherichia coli [Arockiasamy 2007]
- molecular biology (gene is used as selectable marker, mediates hygromycin resistence); Escherichia coli [Zernova 2008]
- molecular biology (gene sequence is used as selectable marker, mediates hygromycin resistance); Escherichia coli [Ogaki 2008]
- molecular biology (hpt gene is used as a selectable marker); Escherichia coli [Platisa 2008]
- molecular biology (hpt gene is used as selectable marker, mediates hygromycin resistance); Escherichia coli [Terakawa 2008]
- molecular biology (resistance against hyromycin B mediated by transformation of the hph gene); Escherichia coli [Sailaja 2008]
- molecular biology (resistance against hyromycin B mediated by transformation of the hph gene, a selectable marker gen.); Escherichia coli [Maruthachalam 2008]
- molecular biology (selectable marker (SM) genes, essential to select transformed cells from a large population of untransformed cells); Escherichia coli [Sripriya 2008]
- molecular biology (the enzyme can be used as selective marker gene product in production of transgenic plants); Escherichia coli [Yang 2003]
- molecular biology the mutant gene hph5 gene can be used as a selection marker in the host-vector system of Thermus thermophilus either on plasmid or by genome integration; Escherichia coli [Nakamura 2005]

Temperature Stability [°C]:
- 55 inactivation of wild-type enzyme and mutants S52T and W238C; Escherichia coli [Nakamura 2005]

Enzyme: EC 2.7.1.163: hygromycin B 4-O-kinase.
Class: Transferases > Transferring phosphorus-containing groups > Phosphotransferases with an alcohol group as acceptor
Synonyms: Hm phosphotransferase, HPH, Hph5, HPT, hptII, hygromycin B phosphotransferase, hygromycin B4-O-phosphohygromycin, hygromycin phosphotransferase, hygromycin-B kinase, hygromycin-phosphotransferase, HyR
Protein:
- Streptomyces hygroscopicus, Escherichia coli [Zalacain 1987, Yang 2003, Nakamura 2005, Zhuo 2005, Nakamura 2008]
- Agrobacterium tumefaciens EHA101 (pRIT1) is used for transformation and the vector pRIT1 has been described previously. T-DNA of pRIT 1 carries the highly active rice Actin 1 promoter with its intron 1 fused with an hpt gene modified at its 3' coding region and the cauliflower virus.; Escherichia coli [Arockiasamy 2007]
- Agrobacterium tumefaciens strain C58C1 Rif-R harbouring a cointegrate plasmid pGV2260::pSSJ1 and a binary plasmid pCam-chi11 is used for co-transformation in rice. The T-DNA of the cointegrate vector pGV2260::pSSJ1 carries hph gene from Escherichia coli.; Escherichia coli [Sripriya 2008]
- Binary vector pCAMBIA-1305.2 contains hphII gene desenced from Escherichia coli, transformed via Agrobacterium tumefaciens; Escherichia coli [Sailaja 2008]
- Binary vector plasmid pIG121Hm containing hpt gene descending from Escherichia coli.; Escherichia coli [Terakawa 2008]
- Protein sequence is used (vector pCAMBIA1380) for a selectable marker for soybean transformation selection.; Escherichia coli [Zernova 2008]
- The vector pBHt2 contains a T-DNA harboring hygromycin B resistance (hygromycin phosphotransferase, hph) in the backbone of pCAMBIA1300 descended from Escherichia coli, transformed in Colletrichum acutatum and Colletrichum falcatum via Agrobacterium tumefaciens; Escherichia coli [Maruthachalam 2008]
- binary plasmid pIG121Hm containing hpt gene is transformed into Marchantia polymorpha via Agrobacterium tumefaciens (strain GV2260); Escherichia coli [Ishizaki 2008]
- gene hph; Escherichia coli [Dev 2003]
- hpt gene for plasmid construction; Escherichia coli [Platisa 2008]
- sequence is used in a vector by using the Agrobacterium-mediated transformation method; Escherichia coli [Ogaki 2008]
- strain BL21 (mutant enzyme Hph5 contains 5 amino-acid substitutions with increased thermostability of approximately -257°C in vivo compared with the wild-type protein), and methionine-auxotroph strain B834 (DE3); Escherichia coli [LIno 2007]
- used strains are K-12 derivatives, isolating of a plasmid conferring resistance to the aminocyclitol antibiotic hygromycin B; Escherichia coli [Rao 1983]
- wild strain T23; Trichoderma atroviride [Tang 2009]
- hph (P00557) (hph gene detected in two unapproved transgenic rice lines contaminating vermicelli products); Escherichia coli [Akiyama 2007]
Names used:
- Hm phosphotransferase; Escherichia coli [Rao 1983]
- HPH; Escherichia coli [LIno 2007, Nakamura 2008, Akiyama 2007, Maruthachalam 2008, Sripriya 2008]
- Hph5; Escherichia coli [LIno 2007]
- Hph5 (thermostable mutant); Escherichia coli [Nakamura 2008]
- HPT; Escherichia coli [Yang 2003, Zhuo 2005, Platisa 2008, Terakawa 2008, Ishizaki 2008, Arockiasamy 2007, Zernova 2008, Ogaki 2008]
- hptII; Escherichia coli [Sailaja 2008]
- hygromycin B phosphotransferase; Escherichia coli [Yang 2003, Nakamura 2005, LIno 2007, Nakamura 2008]
- hygromycin B4-O-phosphohygromycin; Escherichia coli [Rao 1983]
- hygromycin phosphotransferase; Escherichia coli [Dev 2003, Maruthachalam 2008, Platisa 2008, Terakawa 2008, Ishizaki 2008, Arockiasamy 2007, Sripriya 2008, Zernova 2008, Ogaki 2008]
- hygromycin-B kinase; Escherichia coli [LIno 2007]
- hygromycin-phosphotransferase; Escherichia coli [Sailaja 2008]
- HyR; Escherichia coli [Arockiasamy 2007]

References:
[Zalacain 1987] Zalacain, M.; Malpartida, F.; Pulido, D.; Jimenez, A. Cloning and expression in Escherichia coli of a hygromycin B phosphotransferase gene from Streptomyces hygroscopicus (1987), Eur. J. Biochem., 162, 413-418.
[Yang 2003] Yang, L.C.; Zhu, Z.; Yang, X.G. Purification and immunity analysis of recombinant 6His-HPT protein expressed in E. coli (2003), Biomed. Environ. Sci., 16, 149-156.
[Dev 2003] Dev, K.; Maheshwari, R. Silencing of hygromycin phosphotransferase (hph) gene during sexual cycle and its reversible inactivation in heterokaryon of Neurospora crassa (2003), Curr. Microbiol., 47, 220-225.
[Nakamura 2005] Nakamura, A.; Takakura, Y.; Kobayashi, H.; Hoshino, T. In vivo directed evolution for thermostabilization of Escherichia coli hygromycin B phosphotransferase and the use of the gene as a selection marker in the host-vector system of Thermus thermophilus (2005), J. Biosci. Bioeng., 100, 158-163.
[Zhuo 2005] Zhuo, Q.; Piao, J.H.; Wang, R.; Yang, X.G. Refolding and purification of non-fusion HPT protein expressed in Escherichia coli as inclusion bodies (2005), Protein Expr. Purif., 41, 53-60.
[LIno 2007] LIno, D.; Takakura, Y.; Kuroiwa, M.; Kawakami, R.; Sasaki, Y.; Hoshino, T.; Ohsawa, K.; Nakamura, A.; Yajima, S. Crystallization and preliminary crystallographic analysis of hygromycin B phosphotransferase from Escherichia coli (2007), Acta Crystallogr. Sect. F, 63, 685-688.
[Rao 1983] Rao, R.N.; Allen, N.E.; Hobbs, J.N.; Alborn, W.E.; Kirst, H.A.; Paschal, J.W. Genetic and enzymatic basis of hygromycin B resistance in Escherichia coli (1983), Antimicrob. Agents Chemother., 24, 689-695.
[Tang 2009] Tang, J.; Liu, L.; Hu, S.; Chen, Y.; Chen, J. Improved degradation of organophosphate dichlorvos by Trichoderma atroviride transformants generated by restriction enzyme-mediated integration (REMI) (2009), Biores. Technol., 100, 480-483.
[Nakamura 2008] Nakamura, A.; Takakura, Y.; Sugimoto, N.; Takaya, N.; Shiraki, K.; Hoshino, T. Enzymatic analysis of a thermostabilized mutant of an Escherichia coli hygromycin B phosphotransferase (2008), Biosci. Biotechnol. Biochem., 72, 2467-2471.
[Akiyama 2007] Akiyama, H.; Sasaki, N.; Sakata, K.; Ohmori, K.; Toyota, A.; Kikuchi, Y.; Watanabe, T.; Furui, S.; Kitta, K.; Maitani, T. Indicated detection of two unapproved transgenic rice lines contaminating vermicelli products (2007), J. Agric. Food Chem., 55, 5942-5947.
[Maruthachalam 2008] Maruthachalam, K.; Nair, V.; Rho, H.S.; Choi, J.; Kim, S.; Lee, Y.H. Agrobacterium tumefaciens-mediated transformation in Colletotrichum falcatum and C. acutatum (2008), J. Microbiol. Biotechnol., 18, 234-241.
[Platisa 2008] Platisa, J.; Veljovic-Jovanovic, S.; Kukavica, B.; Vinterhalter, B.; Smigocki, A.; Ninkovic, S. Induction of peroxidases and superoxide dismutases in transformed embryogenic calli of alfalfa (Medicago sativa L.) (2008), J. Plant Physiol., 165, 895-900.
[Terakawa 2008] Terakawa, T.; Yamamura, T.; Murayama, T. Improvement of regeneration and transformation systems for Cyclamen persicum using somatic embryo culture (2008), Plant Biotechnol., 25, 77-80.
[Ishizaki 2008] Ishizaki, K.; Chiyoda, S.; Yamato, K.T.; Kohchi, T. Agrobacterium-mediated transformation of the haploid liverwort Marchantia polymorpha L., an emerging model for plant biology (2008), Plant Cell Physiol., 49, 1084-1091.
[Arockiasamy 2007] Arockiasamy, S.; Ignacimuthu, S. Regeneration of transgenic plants from two indica rice (Oryza sativa L.) cultivars using shoot apex explants (2007), Plant Cell Rep., 26, 1745-1753.
[Sailaja 2008] Sailaja, M.; Tarakeswari, M.; Sujatha, M. Stable genetic transformation of castor (Ricinus communis L.) via particle gun-mediated gene transfer using embryo axes from mature seeds (2008), Plant Cell Rep., 27, 1509-1519.
[Sripriya 2008] Sripriya, R.; Raghupathy, V.; Veluthambi, K. Generation of selectable marker-free sheath blight resistant transgenic rice plants by efficient co-transformation of a cointegrate vector T-DNA and a binary vector T-DNA in one Agrobacterium tumefaciens strain (2008), Plant Cell Rep., 27, 1635-1644.
[Zernova 2008] Zernova, O.; Zhong, W.; Zhang, X.H.; Widholm, J. Tissue culture specificity of the tobacco ASA2 promoter driving hpt as a selectable marker for soybean transformation selection (2008), Plant Cell Rep., 27, 1705-1711.
[Ogaki 2008] Ogaki, M.; Furuichi, Y.; Kuroda, K.; Chin, D.P.; Ogawa, Y.; Mii, M. Importance of co-cultivation medium pH for successful Agrobacterium-mediated transformation of Lilium x formolongi (2008), Plant Cell Rep., 27, 699-705.